Organism: Buchnera aphidicola subsp. Schlechtendalia chinensis

Sub-pathway: L-tryptophan from chorismate
Step 1 of 5: Anthranilate synthase component 1, gene trpE, UniProt Q44598, EC 4.1.3.27
  chorismate + L-glutamine = anthranilate + pyruvate + L-glutamate + H(+) [RHEA:21732]
  Cofactors: Mg(2+)
  Regulation: Feedback inhibited by tryptophan.
  Function: Part of a heterotetrameric complex that catalyzes the two-step biosynthesis of anthranilate, an intermediate in the biosynthesis of L-tryptophan. In the first step, the glutamine-binding beta subunit (TrpG) of anthranilate synthase (AS) provides the glutamine amidotransferase activity which generates ammonia as a substrate that, along with chorismate, is used in the second step, catalyzed by the large alpha subunit of AS (TrpE) to produce anthranilate. In the absence of TrpG, TrpE can synthesize anthranilate directly from chorismate and high concentrations of ammonia (By similarity).
Step 2 of 5: Anthranilate phosphoribosyltransferase, gene trpD, UniProt Q44602, EC 2.4.2.18
  N-(5-phospho-beta-D-ribosyl)anthranilate + diphosphate = 5-phospho-alpha-D-ribose 1-diphosphate + anthranilate [RHEA:11768]
  Cofactors: Mg(2+)
  Evidence for the pathway: by sequence model
Step 3 of 5: Tryptophan biosynthesis protein TrpCF, gene trpC, UniProt Q44603, EC 4.1.1.48, 5.3.1.24
  N-(5-phospho-beta-D-ribosyl)anthranilate = 1-(2-carboxyphenylamino)-1-deoxy-D-ribulose 5-phosphate [RHEA:21540]
  1-(2-carboxyphenylamino)-1-deoxy-D-ribulose 5-phosphate + H(+) = (1S,2R)-1-C-(indol-3-yl)glycerol 3-phosphate + CO2 + H2O [RHEA:23476]
Step 4 of 5: Tryptophan biosynthesis protein TrpCF, gene trpC, UniProt Q44603, EC 4.1.1.48, 5.3.1.24
  N-(5-phospho-beta-D-ribosyl)anthranilate = 1-(2-carboxyphenylamino)-1-deoxy-D-ribulose 5-phosphate [RHEA:21540]
  1-(2-carboxyphenylamino)-1-deoxy-D-ribulose 5-phosphate + H(+) = (1S,2R)-1-C-(indol-3-yl)glycerol 3-phosphate + CO2 + H2O [RHEA:23476]
  Function: Bifunctional enzyme that catalyzes two sequential steps of tryptophan biosynthetic pathway. The first reaction is catalyzed by the isomerase, coded by the TrpF domain; the second reaction is catalyzed by the synthase, coded by the TrpC domain (By similarity).
Step 5 of 5: Tryptophan synthase alpha chain, gene trpA, UniProt Q44604, EC 4.2.1.20
  (1S,2R)-1-C-(indol-3-yl)glycerol 3-phosphate + L-serine = D-glyceraldehyde 3-phosphate + L-tryptophan + H2O [RHEA:10532]
  Evidence for the pathway: by sequence model
Step 5 of 5: Tryptophan synthase beta chain, gene trpB, UniProt Q59169, EC 4.2.1.20
  (1S,2R)-1-C-(indol-3-yl)glycerol 3-phosphate + L-serine = D-glyceraldehyde 3-phosphate + L-tryptophan + H2O [RHEA:10532]
  Cofactors: pyridoxal 5'-phosphate

Pathway: L-tryptophan biosynthesis (amino-acid biosynthesis) in Buchnera aphidicola subsp. Schlechtendalia chinensis.
